DYRK2 (Homo sapiens): relations recorded in Comparative Toxicogenomics Database
Pathway Commons computed the links between genes from records about chemicals. Many just mean that two genes share a chemical or a treatment in the cited papers.

DYRK2 changes the state of SRSF7.
DYRK2 has its expression controlled by AGT; INS [PMID 28628672]; RGS2 [PMID 34170685].
DYRK2 has its state changed by AQP7 [PMID 11972053, 32406909]; AQP9 [PMID 11972053, 19341753, 32406909]; AS3MT [PMID 28537708, 32406909]; CTSL [PMID 23968587, 32406909]; GSTO1 [PMID 16930657, 32406909]; PNP [PMID 12928150, 19248796, 32406909]; SLCO1B1 [PMID 16479312, 32406909].
DYRK2 is affected by (-)-demecolcine [PMID 23649840]; 17beta-estradiol [PMID 17404688, 26865669, 28711546, 32145629]; 2-methylcholine [PMID 21179406]; 3-isobutyl-1-methyl-7H-xanthine [PMID 28628672]; 4,4'-sulfonyldiphenol [PMID 28628672]; 4-nitrobenzaldehyde [PMID 33617879]; 5-iodotubercidin [PMID 26953159]; Arsenic Trioxide [PMID 20458559]; CGP 52608 [PMID 28238834]; Delta(9)-tetrahydrocannabinol [PMID 16597638]; Resveratrol [PMID 23557933]; all-trans-retinoic acid [PMID 23830798]; aristolochic acid A [PMID 33212167]; arsenite(3-) [PMID 32406909]; benzo[a]pyrene [PMID 27901495, 30157460]; benzo[a]pyrene diol epoxide I [PMID 20382639, 26238291]; bisphenol A [PMID 28711546, 32145629]; cisplatin [PMID 21660965, 27392435]; curcumin [PMID 33617879]; dexamethasone [PMID 28628672]; diazinon [PMID 22964155]; diethylstilbestrol [PMID 26865669]; formaldehyde [PMID 20655997, 23649840]; fulvestrant [PMID 26865669]; genistein [PMID 26865669].
DYRK2 is affected by hexestrol [PMID 26865669]; indometacin [PMID 28628672]; irinotecan [PMID 15956246]; menadione [PMID 20044591]; mestranol [PMID 26865669]; methyl methanesulfonate [PMID 23649840]; methylmercury chloride [PMID 28001369]; oligomycin [PMID 32368861]; paracetamol [PMID 22230336, 33387578]; phenobarbital [PMID 19159669]; progesterone [PMID 17404688]; raloxifene hydrochloride [PMID 26865669]; urethane [PMID 28818685]; valproic acid [PMID 23179753, 25979313, 27188386]; valsartan [PMID 19225232].
DYRK2 is in a complex with G3BP1; RORA.